Drug group: Hydroxychloroquine
KEGG drug group DG01015

[Class]
* Metabolizing enzyme substrate
* DG02918  CYP2C8 substrate
* DG01633  CYP3A/CYP3A4 substrate
* DG02913  CYP3A4 substrate

[Members]
* D08050  Hydroxychloroquine (INN)
* D02114  Hydroxychloroquine sulfate (JAN/USP)  <JP/US>

[Comment]
* ATC code: P01BA02
